Organism: Homo sapiens
Source: CORUM
Purification: anti bait coimmunoprecipitation; cosedimentation through density gradient
Reference: PMID 11682605

Subunits (2):
- ING1 (inhibitor of growth family member 1): Inhibitor of growth protein 1
- PCNA (proliferating cell nuclear antigen): Proliferating cell nuclear antigen

Complex: ING1-PCNA complex
UV rapidly induces p33ING1b, but not p47ING1a isoform, to bind PCNA.
Functions: chromosome; DNA damage response; cell death; response to radiation
